Urea cycle in Glaciozyma antarctica (strain PI12) (Antarctic psychrophilic yeast) (Leucosporidium antarcticum)

Class: Nitrogen metabolism

Sub-pathway: L-ornithine and urea from L-arginine
Step 1 of 1: Arginase, UniProt A0A2R2JFW7, EC 3.5.3.1
  L-arginine + H2O => urea + L-ornithine [RHEA:20569] PMID:38300354
  Cofactors: Mn(2+)
  Regulation: The enzyme activity is increased in the range of 20-50% upon the addition of Mn(2+) (1 mM), Co(2+) (1 mM), Ni(2+) (1 and 5 mM) and K(+) (5 mM) (PubMed:38300354). In contrast, the addition of Cu(2+), Zn(2+), Ca(2+), Mg(2+), Fe(2+) (both 1 and 5 mM), and Co(2+) (5 mM) strongly suppresses the arginase activity (PubMed:38300354). SDS (1%) and EDTA (1 mM) are the most potent inhibitors (PubMed:38300354). Reducing agents DTT (1 mM), PMSF (1 mM) and beta-mercaptoethanol (1 mM) also significantly inhibit activity by 85%, 64% and 35%, respectively (PubMed:38300354). Surfactants Triton X-100 (1%), Tween-80 (1%) and Tween-20 (1%) are more tolerant, showing a slight decrease of arginase activity in the range of 10-30% (PubMed:38300354). Allosterically activated by L-arginine (By similarity).
  Evidence for the pathway: experimental (PMID:38300354)
